Pathway figure: Mechanisms associated with the depigmentation of brown eggshells: a review
Paper: Mechanisms associated with the depigmentation of brown eggshells: a review. Ming-Yuan Lu, et al. Poult Sci. 2021 Aug;100(8):101273. PMC8258675, F1
Text mining of the figure suggests these Homo sapiens genes: ABCG2, FLVCR1, ALAD, UROS, UROD, CPOX, ABCB6, SLC25A5, FECH

Caption: Pigment synthesis pathway in the eggshell gland of brown-egg hen. Abbreviations: ABCB6 and ABCG2, ATP-binding cassette trans- porter B6 and G2; ALA, δ-aminolevulinic acid; ALAD, δ-aminolevulinic acid dehydratase; ALAS1, δ-aminolevulinic acid synthase; Copor-p III, coproporphyrinogen III; CPOX, coproporphyrinogen oxidase; FECH, ferrochelatase; FLVCR1, feline leukemia virus subgroup C cellular receptor1; HMB, hydroxymethybilane; HO-1, heme oxygenase-1; PBG, porphobilinogen; PGBD, porphobilinogen deaminase; Pp IX, protoporphyrin IX; SLC25A5, solute carrier family 25 member 5; UROD, uroporphyrinogen decarboxylase; Uro-p III, uroporphyrinogen III; UROS, uroporphyrinogen synthase.
